Phosphatidylcholine Biosynthesis PC(11D3/9D3) (SMP0030244, PW031126)

Organism: Homo sapiens
Category: Metabolite Pathway / Metabolic

Summary
Phosphatidylcholines (PC) are a class of phospholipids that incorporate a phosphocholine headgroup into a diacylglycerol backbone. They are the most abundant phospholipid in eukaryotic cell membranes and has both structural and signalling roles. In eukaryotes, there exist two phosphatidylcholine biosynthesis pathways: the Kennedy pathway and the methylation pathway. The Kennedy pathway begins with the direct phosphorylation of free choline into phosphocholine followed by conversion into CDP-choline and subsequently phosphatidylcholine. It is the major synthesis route in animals. The methylation pathway involves the 3 successive methylations of phosphatidylethanolamine to form phosphatidylcholine. The first reaction of the Kennedy pathway involves the cytosol-localized enzyme choline/ethanolamine kinase catalyzing the conversion of choline into phosphocholine. Second, choline-phosphate cytidylyltransferase, localized to the endoplasmic reticulum membrane, catalyzes the conversion of phosphocholine to CDP-choline. Last, choline/ethanolaminephosphotransferase catalyzes phosphatidylcholine biosynthesis from CDP-choline. It requires either magnesium or manganese ions as cofactors. A parallel Kennedy pathway forms phosphatidylethanolamine from ethanolamine - the only difference being a different enzyme, ethanolamine-phosphate cytidylyltransferase, catalyzing the second step. Phosphatidylethanolamine is also synthesized from phosphatidylserine in the mitochondrial membrane by phosphatidylserine decarboxylase. Phosphatidylethanolamine funnels into the methylation pathway in which phosphatidylethanolamine N-methyltransferase (PEMT) then catalyzes three sequential N-methylation steps to convert phosphatidylethanolamine to phosphatidylcholine. PEMT uses S-adenosyl-L-methionine as a methyl donor.

Reactions and transport
1. Ethanolamine + Adenosine triphosphate => Adenosine diphosphate + Hydrogen Ion + O-Phosphoethanolamine; catalyst: Choline kinase alpha (CHKA); EC 2.7.1.82
2. Cytidine triphosphate + O-Phosphoethanolamine => CDP-Ethanolamine + Pyrophosphate; catalyst: Ethanolamine-phosphate cytidylyltransferase (PCYT2); EC 2.7.7.14
3. CDP-Ethanolamine + DG(11D3/9D3/0:0) => Cytidine monophosphate + PE(11D3/9D3); catalyst: Choline/ethanolaminephosphotransferase 1 (CEPT1)
4. PE(11D3/9D3) + S-Adenosylmethionine => PE-NMe(11D3/9D3) + S-Adenosylhomocysteine; catalyst: Phosphatidylethanolamine N-methyltransferase (PEMT)
5. PE-NMe(11D3/9D3) + S-Adenosylmethionine => S-Adenosylhomocysteine + PE-NMe2(11D3/9D3); catalyst: Phosphatidylethanolamine N-methyltransferase (PEMT); EC 2.1.1.71
6. PE-NMe2(11D3/9D3) + S-Adenosylmethionine => S-Adenosylhomocysteine + PC(11D3/9D3); catalyst: Phosphatidylethanolamine N-methyltransferase (PEMT); EC 2.1.1.71
7. Choline + Adenosine triphosphate => Adenosine diphosphate + Phosphorylcholine; catalyst: Choline kinase alpha (CHKA)
8. Cytidine triphosphate + Phosphorylcholine => CDP-Choline + Pyrophosphate; catalyst: Choline-phosphate cytidylyltransferase A (PCYT1A); EC 2.7.7.15
9. DG(11D3/9D3/0:0) + CDP-Choline => Cytidine monophosphate + Hydrogen Ion + PC(11D3/9D3); catalyst: Choline/ethanolaminephosphotransferase 1 (CEPT1)
10. PS(11D3/9D3) => PE(11D3/9D3) + Carbon dioxide; catalyst: Phosphatidylserine decarboxylase proenzyme (PISD)

Proteins
Phosphatidylethanolamine N-methyltransferase (PEMT, Q9UBM1); Phosphatidylserine decarboxylase proenzyme (PISD, Q9UG56); Ethanolamine-phosphate cytidylyltransferase (PCYT2, Q99447); Choline/ethanolaminephosphotransferase 1 (CEPT1, Q9Y6K0); Choline kinase alpha (CHKA, P35790); Choline-phosphate cytidylyltransferase A (PCYT1A, P49585)

Metabolites
Adenosine diphosphate; Adenosine triphosphate; CDP-Choline; CDP-Ethanolamine; Carbon dioxide; Choline; Cytidine monophosphate; Cytidine triphosphate; DG(11D3/9D3/0:0); Ethanolamine; Hydrogen Ion; O-Phosphoethanolamine; PC(11D3/9D3); PE(11D3/9D3); PE-NMe(11D3/9D3); PE-NMe2(11D3/9D3); PS(11D3/9D3); Phosphorylcholine; Pyrophosphate; S-Adenosylhomocysteine; S-Adenosylmethionine

References
PMID 19915674, PMID 22791820, PMID 10893425, PMID 24387990, PMID 24387991, PMID 7918629, PMID 9083101, PMID 14702039